Pathway figure: Possible route of central mediation of stress induced signals by NUCB2/nesfatin-1
Paper: Role of Brain NUCB2/nesfatin-1 in the Stress-induced Modulation of Gastrointestinal Functions. Miriam Goebel-Stengel, et al. Curr Neuropharmacol. 2016 Nov;14(8):882-891. PMC5333592, F1
Text mining of the figure suggests these Homo sapiens genes: GNAT3, GNAI1, NTS, SON, OLFM1, CGA, GNAO1, GNAZ, GNAT2, GNAT1, GNAI3, GNAI2

Caption: Possible route of central mediation of stress induced signals by NUCB2/nesfatin-1. The arrow indicates the direction of signalling between nuclei/areas involved in the mediation of stress that all express NUCB2/nesfatin-1. NUCB2/nesfatin-1 has been mainly detected in neuronal cell bodies, while no or less expression was observed in nerve terminals. Therefore, it is unclear whether it acts as a classical neurotransmitter. However, since dendrites and soma can also secrete transmitters [, ], NUCB2/nesfatin-1 could act in an extracellular manner. Alternatively and/or additionally, direct NUCB2/nesfatin-1 connections as recently shown between the dorsal vagal complex and the paraventricular nucleus [] may play a role. Lastly, the dotted line indicates a possible direct endocrine mediation pathway of NUCB2/nesfatin-1 by crossing the blood-brain barrier which has been observed before [, ]. Abbreviations: Amy, amygdala; DMV, dorsal motor nucleus of the vagus nerve; EW, Edinger-Westphal nucleus; LHA, lateral hypothalamic area; LC, locus coeruleus; NTS, nucleus of the solitary tract; PVN, paraventricular nucleus; rRPa, rostral raphe pallidus; SON, supraoptic nucleus; VLM, ventrolateral medulla.
